# carboxyaminopropylagmatine decarboxylase
EC 4.1.1.127
Class: Lyases > Carbon-carbon lyases > Carboxy-lyases
Systematic name: N1-[(S)-3-amino-3-carboxypropyl]agmatine carboxy-lyase
Also called: sll0873 (locus name)

Reaction:
N1-[(S)-3-amino-3-carboxypropyl]agmatine = N1-(3-aminopropyl)agmatine + CO2

Reactions in KEGG:
N1-[(S)-3-amino-3-carboxypropyl]agmatine <=> N1-(3-Aminopropyl)agmatine + CO2 (R13284)

Substrates:
N1-[(S)-3-amino-3-carboxypropyl]agmatine

Products:
N1-(3-aminopropyl)agmatine; CO2

Pathways:
Arginine and proline metabolism (map00330)
Metabolic pathways (map01100)
Biosynthesis of secondary metabolites (map01110)

Comment:
A pyridoxal 5'-phosphate protein. The enzyme, characterized from the cyanobacterium Synechocystis sp. PCC 6803, participates in a biosynthetic pathway for spermidine.

Orthologs:
carboxyaminopropylagmatine decarboxylase (capadc, K27684)

History:
EC 4.1.1.127 created 2024

References:
Xi H et al. A bacterial spermidine biosynthetic pathway via carboxyaminopropylagmatine. Sci Adv 9:eadj9075 (2023) PMID:37878710
